Possible Homo sapiens genes, matched automatically to the figure's text: GPT

Caption: Proposed model for metabolic pathways interacting with GAPCp activity. Lack of GAPCp activity reduces the 3-PGA precursor for the PPSB which provides Ser to specific non-photosynthetic cells but also 2-oxoglutarate required for ammonium assimilation through the GS/GOGAT pathway and/for anaplerotic reactions into the TCA cycle. The reduced activity of the PPSB would affect the GS/GOGAT pathway which would increase glutamine and would divert L-glutamate to the biosynthesis of GABA. This amino acid could play a role in balancing carbon and nitrogen metabolism in gapcp1gapcp2 by contributing to anaplerotic flux of glutamine-derived carbon into TCA cycle when PPSB is restricted. The enzymes participating in each biosynthetic pathway are as follows: Phosphorylated pathway (PPSB): PGDH, 3-phosphoglycerate dehydrogenase; PSAT, 3-phosphoserine aminotransferase; PSP, 3-phosphoserine phosphatase. Ammonium assimilation pathway (GS/GOGAT): GS, glutamine synthetase, GOGAT, glutamate synthase. Other enzymes: GAD, glutamate decarboxylase; GAPC, glyceraldehyde-3-phosphate dehydrogenase; ENO, enolase; npGAPC, non-phosphorylating GAPC; PGK, phosphoglycerate kinase; PGM, phosphoglycerate mutase; p at the end of the enzyme name stands for plastidial. Translocators: GPT, glucose phosphate/Pi translocator; PPT, phosphoenolpyruvate/Pi translocator; TPT, triose phosphate/Pi translocator. Abbreviations used for metabolites: DHAP, dihydroxyacetone phosphate; Fru-1,6P2, fructose 1,6 bisphosphate; Fru-6P, fructose 6 phosphate; GABA, gamma-aminobutyric acid; GAP, glyceraldehyde-3-phosphate; Glc-6P, glucose 6 phosphate; PEP, phosphoenolpyruvate; 1,3-bisPGA, 1,3-bisphosphoglycerate; 2-PGA, 2-phosphoglycerate; 3-PHP, 3-phosphohydroxypyruvate; 3-PS, 3-phosphoserine; 3-PGA, 3-phosphoglycerate.
Paper: The specific role of plastidial glycolysis in photosynthetic and heterotrophic cells under scrutiny through the study of glyceraldehyde-3-phosphate dehydrogenase. Armand Djoro Anoman, et al. Plant Signal Behav. 2016 Mar;11(3):e1128614. PMC4883961, F1
Pathway figure: Proposed model for metabolic pathways interacting with GAPCp activity
